Pathway: L-methionine biosynthesis via de novo pathway
Organism: Bifidobacterium longum subsp. infantis (strain ATCC 15697 / DSM 20088 / JCM 1222 / NCTC 11817 / S12)

Class: Amino-acid biosynthesis

Sub-pathway: L-methionine from L-homocysteine (MetE route)
Step 1 of 1: 5-methyltetrahydropteroyltriglutamate--homocysteine methyltransferase, gene metE (Blon_1455), UniProt B7GRV8, EC 2.1.1.14
  5-methyltetrahydropteroyltri-L-glutamate + L-homocysteine = tetrahydropteroyltri-L-glutamate + L-methionine [RHEA:21196]
  Cofactors: Zn(2+)
  Function: Catalyzes the transfer of a methyl group from 5-methyltetrahydrofolate to homocysteine resulting in methionine formation.
  Evidence for the pathway: by sequence model
